Hyp(4-b1)Ara(2-b1)Ara(2-a1)Gal(5-b1)Ara (cpd30121) in ModelSEED biochemistry

Formed in:
- UDP-L-arabinose + Hyp(4-b1)Ara(2-b1)Ara(2-a1)Gal <=> UDP + Hyp(4-b1)Ara(2-b1)Ara(2-a1)Gal(5-b1)Ara (rxn35340)
Consumed in:
- UDP-galactose + Hyp(4-b1)Ara(2-b1)Ara(2-a1)Gal(5-b1)Ara <=> UDP + Hyp(4-b1)Ara[(2-b1)Ara(2-a1)Gal(2-b1)Ara](3-a1)Gal (rxn35328)
- S-Adenosyl-L-methionine + Hyp(4-b1)Ara(2-b1)Ara(2-a1)Gal(5-b1)Ara <=> S-Adenosyl-homocysteine + H+ + Hyp(4-b1)Ara(2-b1)Ara(2-a1)Gal(5-b1)MeAra (rxn35332)